STKLD1 (Homo sapiens): relations recorded in Comparative Toxicogenomics Database

STKLD1 is affected by Aflatoxin B2 alpha [PMID 30157460]; Resveratrol [PMID 23557933]; aristolochic acid A [PMID 33212167]; benzo[a]pyrene [PMID 32234424]; copper(II) sulfate [PMID 19549813]; perfluorohexanesulfonic acid [PMID 25812627]; perfluorooctane-1-sulfonic acid [PMID 25812627]; perfluorooctanoic acid [PMID 25812627]; testosterone [PMID 33359661]; urethane [PMID 28818685]; valproic acid [PMID 29154799].